MNXR193306: beta-ketoacyl-[acyl-carrier-protein] synthase II

Reaction: a 11-methyl-3-oxododecanoyl-[acp] (MNXM1133780) + CO2 (MNXM13) + a soluble [acyl-carrier protein] (MNXM740695) = a 9-methyldecanoyl-[acyl-carrier protein] (MNXM1133939) + H(+) (MNXM1) + a malonyl-[acp] (MNXM731939)
Mass and charge balanced.
Compounds:
- a 11-methyl-3-oxododecanoyl-[acp] (MNXM1133780; metacycM:11-Methyl-3-Oxododecanoyl-ACPs), C27H47N3O10PS*2, charge -1, SMILES [*]N[C@@H](COP(=O)([O-])OCC(C)(C)[C@@H](O)C(=O)NCCC(=O)NCCSC(=O)CC(=O)CCCCCCCC(C)C)C([*])=O
- CO2 (MNXM13; chebi:16526), CO2, charge 0, SMILES O=C=O
- a soluble [acyl-carrier protein] (MNXM740695; metacycM:ACP), C14H25N3O8PS*2, charge -1, SMILES [*]N[C@@H](COP(=O)([O-])OCC(C)(C)[C@@H](O)C(=O)NCCC(=O)NCCS)C([*])=O
- a 9-methyldecanoyl-[acyl-carrier protein] (MNXM1133939; metacycM:9-Methyldecanoyl-ACPs), C25H45N3O9PS*2, charge -1, SMILES [*]N[C@@H](COP(=O)([O-])OCC(C)(C)[C@@H](O)C(=O)NCCC(=O)NCCSC(=O)CCCCCCCC(C)C)C([*])=O
- H(+) (MNXM1; mnx:PROTON), H, charge 1, SMILES [H+]
- a malonyl-[acp] (MNXM731939; metacycM:MALONYL-ACP), C17H26N3O11PS*2, charge -2, SMILES [*]N[C@@H](COP(=O)([O-])OCC(C)(C)[C@@H](O)C(=O)NCCC(=O)NCCSC(=O)CC(=O)[O-])C([*])=O
EC numbers: 2.3.1.179 (beta-ketoacyl-[acyl-carrier-protein] synthase II)

The same reaction in each source database:
- MetaCyc RXN-21659: a 9-methyldecanoyl-[acyl-carrier protein] + a malonyl-[acp] + H+ => a 11-methyl-3-oxododecanoyl-[acp] + CO2 + a soluble [acyl-carrier protein]
